Target: BNIP2
Organism: Homo sapiens
Identifier: Q12982
Protein name: BCL2/adenovirus E1B 19 kDa protein-interacting protein 2

Regulation collected from pathway and interaction resources:
ARHGAP1 (Rho GTPase-activating protein 1) acts on BNIP2 [ACSN, HINT, HPRD, Lit-BM-17, SPIKE; PMID 10551883, 10954711, 29997244, 16189514]
FGFR1 (Fibroblast growth factor receptor 1) acts on BNIP2 [ACSN, HPRD, PhosphoPoint, SPIKE; PMID 10551883, 17496910, 16189514]
CDON (Cell adhesion molecule-related/down-regulated by oncogenes) activates BNIP2 [SIGNOR; PMID 18678706]
FOXP3 (Forkhead box protein P3) regulates transcription of BNIP2 [HTRIdb; PMID 20554955]
hsa-miR-20;hsa-miR-20a targets the mRNA of BNIP2 [miRTarBase; PMID 21242194]
Binding partners, no direction known: BCL2 [HINT, HPRD, Lit-BM-17, SPIKE; PMID 10381623, 12901880, 7954800, 17145710]; BNIP2 [HPRD, Lit-BM-17; PMID 10954711, 11741952]; CREB3 [HPRD, SPIKE; PMID 16189514]; FATE1 [HuRI, InnateDB, IntAct; PMID 25416956, 32296183]; FRK [HuRI, InnateDB, IntAct; PMID 25416956, 21516116, 31515488, 32296183]; KLC1 [ELM, HuRI, InnateDB; PMID 19861499, 25472445, 25416956]; MYO5B [HuRI, InnateDB; PMID 25416956]

Intercellular roles and location: intracellular, transmembrane